Relations of Homo sapiens all-cis-icosa-8,11,14-trienoyl-CoA in Recon X, through Pathway Commons
Pathway Commons derived these pairs by rule from the database's reactions. Any PMIDs belong to those reactions, and may not test the pair.

all-cis-icosa-8,11,14-trienoyl-CoA is produced from all-cis-icosa-8,11,14-trienoic acid [PMID 15292367]; coenzyme A(4-) [PMID 15292367]; dihomo-gamma-linolenyl carnitine; gamma-linolenoyl-CoA(4-) [PMID 11138005, 15189125]; malonyl-CoA(5-) [PMID 8609415, 9732298, 10970790, 11138005, 15189125, 17168669].
all-cis-icosa-8,11,14-trienoyl-CoA is used to produce ATP(4-) [PMID 15292367]; acetyl-CoA(4-); all-cis-icosa-8,11,14-trienoic acid [PMID 15292367]; arachidonoyl-CoA(4-) [PMID 10601301, 10769175]; coenzyme A(4-) [PMID 10970790, 15292367]; dihomo-gamma-linolenyl carnitine; gamma-linolenoyl-CoA(4-); malonyl-CoA(5-).
all-cis-icosa-8,11,14-trienoyl-CoA reacts with (R)-carnitine; Diphosphate [PMID 15292367]; FAD; adenosine 5'-monophosphate [PMID 15292367]; carbon dioxide; coenzyme A(4-); malonyl-CoA(5-) [PMID 10970790].